MNXR151415: 2 hydroxymuconic semi aldehyde

Reaction: formate + 2-hydroxypenta-2,4-dienoic acid = 2-Hydroxymuconate semialdehyde + H2O
Not balanced or not checked.
EC numbers: 3.7.1.9 (2-hydroxymuconate-6-semialdehyde hydrolase)

The same reaction in each source database:
- BiGG HMSH (2 hydroxymuconic semi aldehyde): Formate + 2 H+ + 2-Oxopent-4-enoate = H2O H2O + 2-Hydroxymuconate semialdehyde
